Organism: Salmonella typhimurium LT2
Source: RegPrecise 3
Regulator type: Transcription factor
Regulation mode: repressor
Size: 10 genes in 5 operons
Method: comparative genomics reconstruction; positions are relative to the first gene's start codon

Regulated operons:
Operon edd-eda
  Site: GTATTTTACCGGTAACATGA at -212 (score 6.1)
  edd (STM1885): 6-phosphogluconate dehydratase (EC 4.2.1.12)
  eda (STM1884): 2-keto-3-deoxygluconate 6-phosphate aldolase (EC 4.1.2.14)
Operon gntK-gntU
  Sites: CAATGTTACCGATAACAGTT at -61 (score 6.4); AACAGTTACCCGTAACAAAT at -48 (score 5.1)
  gntK (STM3542): Thermoresistant gluconokinase (EC 2.7.1.12)
  gntU (STM3541): Low-affinity gluconate transporter
Operon idnK
  Site: CAATGTTACGCATAACGTGA at -119 (score 5.1)
  idnK (STM4485): Thermoresistant gluconokinase (EC 2.7.1.12)
Operon gntT
  Sites: ATATGTTACCCGTATCATTC at -178 (score 6); TGACGTTACCCATAACAAAG at -37 (score 4.7)
  gntT (STM3512): High-affinity H+/gluconate symporter
Operon idnD-idnO-idnT-idnR
  Site: TcAcGTTAtgcGTAACATTg at -116 (score 4.3)
  idnD (STM4484): L-idonate 5-dehydrogenase (EC 1.1.1.264)
  idnO (STM4483): Gluconate 5-dehydrogenase (EC 1.1.1.69)
  idnT (STM4482): L-idonate and D-gluconate transporter
  idnR (STM4481): L-idonate utilization transcriptional regulator IdnR, LacI family

Regulon: GntR regulon
Biological process: Gluconate utilization
Effector: Gluconate
Regulator family: LacI
Regulator locus tag: STM3543
Regulog: GntR - Enterobacteriales
